Pathway: urea degradation
Organism: Synechococcus sp. (strain WH7805)

Class: Nitrogen metabolism

Sub-pathway: CO(2) and NH(3) from urea (urease route)
Step 1 of 1: Urease subunit gamma, gene ureA, UniProt O87400, EC 3.5.1.5
  urea + 2 H2O + H(+) = hydrogencarbonate + 2 NH4(+) [RHEA:20557] PMID:10075427
  Location: Cytoplasm
  Evidence for the pathway: by sequence model
Step 1 of 1: Urease subunit beta, gene ureB, UniProt O87401, EC 3.5.1.5
  urea + 2 H2O + H(+) = hydrogencarbonate + 2 NH4(+) [RHEA:20557] PMID:10075427
  Location: Cytoplasm
  Evidence for the pathway: by sequence model
Step 1 of 1: Urease subunit alpha, gene ureC, UniProt O87402, EC 3.5.1.5
  urea + 2 H2O + H(+) = hydrogencarbonate + 2 NH4(+) [RHEA:20557] PMID:10075427
  Cofactors: Ni cation
  Location: Cytoplasm
  Evidence for the pathway: by sequence model
